Caption: Pathway involved in dehydration-dependent functional and regulatory networks in rice nucleus. Proteins identified in this study are indicated in the box. Graphs are representative of expression profiles of individual proteins, and the number given below each graph indicates the protein identification number. OxO, oxalate oxidase; GLP1, germin-like protein 1; SOD, superoxide dismutase; ALDH, aldehyde dehydrogenase; 2-Cys Prx, 2-Cys peroxiredoxin; RLK, receptor-like protein kinase; TyrP, tyrosine phosphatase; iPP, inorganic pyrophosphatase; PHO1, PHO1-like protein; RPS6, ribosomal protein S6; RPL12, ribosomal protein L12; RPL22, ribosomal protein L22; RPP2A, ribosomal protein P2A; Chap60, chaperonin 60; Hsp70, 70-kDa heat shock protein; RGP, reversibly glycosylated peptide; GT, glycosyltransferase; F-box, F-box-like protein; ZnF, zinc finger, C3HC4 type (RING finger); A7P, α7 subunit of 20 S proteasome; B6S, β6 subunit of 20 S proteasome; DegP, putative DegP protease; SENP, putative sentrin-specific protease; ClpP, ATP-dependent Clp protease proteolytic subunit; WD, WD repeat-containing protein, putative; RF2b, bZIP transcription factor RF2b; PTF, putative transcription factor; bZIP, putative bZIP protein; WRKY, WRKY transcription factor; RNApol, putative RNA polymerase II subunit 5; HMG, putative high mobility group I/Y; Actin, putative actin; ALD, fructose-bisphosphate aldolase; DNA H, putative DNA helicase; ChSATPase, chromosome segregation ATPases; AP2, AP2 domain-containing protein; WIP, WPP domain-interacting protein 1; RanGAP1, Ran GTPase-activating protein 1.
Paper: Dehydration-responsive Nuclear Proteome of Rice (Oryza sativa L.) Illustrates Protein Network, Novel Regulators of Cellular Adaptation, and Evolutionary Perspective. Mani Kant Choudhary, et al. Mol Cell Proteomics. 2009 Jul;8(7):1579-1598. PMC2709188, Fig. 11
Pathway figure: Pathway involved in dehydration-dependent functional and regulatory networks in rice nucleus
